Proposed pathway for EPS biosynthesis in L
Relationship between Glycolysis and Exopolysaccharide Biosynthesis in Lactococcus lactis. Ana Ramos, et al. Appl Environ Microbiol. 2001 Jan;67(1):33-41. PMC92509, F1

Proposed pathway for EPS biosynthesis in L. lactis. The reactions are catalyzed by the following enzymes: 1, glucose phosphoenolpyruvate:phosphotransferase system; 2, α-phosphoglucomutase; 3, UDP-glucose pyrophosphorylase; 4, UDP-galactose-4-epimerase; 5, TDP-glucose pyrophosphorylase; 6, TDP-rhamnose biosynthetic system; 7, phosphoglucose isomerase; 8, 6-phosphofructokinase; 9, fructose bisphosphatase; 10, fructose-1,6-bisphosphate aldolase; 11, triose phosphate isomerase; 12, lactose phosphoenolpyruvate:phosphotransferase system; 13, phospho-β-galactosidase; 14, glucokinase; 15, galactose-6-phosphate isomerase; 16, tagatose-6-phosphate kinase; 17, tagatose-1,6-bisphosphate aldolase; 18, glyceraldehyde-3-phosphate dehydrogenase and phosphoglycerate kinase; 19, phosphoglyceromutase, enolase, and pyruvate kinase; and 20, lactate dehydrogenase. Abbreviations: TBP, tagatose 1,6-bisphosphate; G 3-P, glyceraldehyde 3-phosphate; DHAP, dihydroxyacetone phosphate; TDP-4K-6D-mannose, TDP-4-keto-6-deoxymannose.
